Pathway figure: Wnt/B‐catenin signalling in pulmonary vascular remodelling
Paper: Cellular Signalling Networks in High Altitude Pulmonary Hypertension: From Canonical Pathways to Emerging Targets. Sheng Ding, et al. Cell Prolif. 2026 Apr;59(4). PMC13052123, F5
Possible Homo sapiens genes, matched automatically to the figure's text: LRP6, LRP5, DVL2, APC, CTNNB1, WNT7A, WNT5A, ROR2, DVL3, TCF4, DAAM1, RHO, PCNA

Caption: The role of Wnt/β‐catenin signalling in pulmonary vascular remodelling. The canonical Wnt pathway, when activated, stabilises β‐catenin and causes it to move into the nucleus, where it triggers the expression of genes important for cell cycle progression and extracellular matrix remodelling. In HAPH, this signalling cascade is hijacked, resulting in the uncontrolled growth and migration of PASMCs. Evidence from HPAH models shows that key pathway components (e.g., ROCK, Rho, PCNA) are upregulated and its inhibition can reverse vascular pathology
